Reaction: 5'-deoxyadenosine (MNXM1103313) + 5-hydroxybenzimidazole (MNXM1105097) + formate (MNXM39) + NH4(+) (MNXM729302) + L-methionine (MNXM738804) + Acceptor (MNXM8975) + phosphate (MNXM9) = 5-amino-1-(5-phospho-beta-D-ribosyl)imidazole (MNXM1105983) + S-adenosyl-L-methionine (MNXM1363767) + a reduced two electron carrier (MNXM36)
Not balanced or not checked.

The same reaction in each source database:
- MetaCyc: S-adenosyl-L-methionine + 5-amino-1-(5-phospho-beta-D-ribosyl)imidazole + a reduced two electron carrier => 5-hydroxybenzimidazole + phosphate + ammonium + formate + 5'-deoxyadenosine + L-methionine + 2 H+ + an oxidized electron carrier
- ModelSEED: S-Adenosyl-L-methionine + AIR + Donor-H2 = Phosphate + NH3 + Formate + L-Methionine + 2 H+ + 5'-Deoxyadenosine + Acceptor + 1H-benzimidazol-5-ol

Names: 5-hydroxybenzimidazole synthase
EC numbers: 4.1.99.23 (5-hydroxybenzimidazole synthase)
Source identifiers: MetaCyc RXN-17122, ModelSEED rxn41668
MetaNetX MNXR120673
